Reaction: D-mannitol + O2 = beta-D-mannose + H2O2
Mass and charge balanced.

The same reaction in each source database:
- ModelSEED: O2 + D-Mannitol = H2O2 + beta-D-Mannose

Names: Mannitol:oxygen oxidoreductase (cyclizing); R05698; D-mannitol oxidase
EC numbers: 1.1.3.40 (D-mannitol oxidase)
Source identifiers: ModelSEED rxn15548
MetaNetX MNXR173438
